Cytomegalovirus tripartite terminase subunit 3
KEGG ortholog K26105
Symbol: TRM3, UL89

[Functional classification]
KEGG Orthology (KO) > Brite Hierarchies > Viral protein families > Viral proteins
Viral proteins > dsDNA viruses > Human cytomegalovirus (Human herpesvirus 5)

[References]
Dolan A et al. Genetic content of wild-type human cytomegalovirus. J Gen Virol 85:1301-12 (2004) doi:10.1099/vir.0.79888-0
Couvreux A et al. Insight into the structure of the pUL89 C-terminal domain of the human cytomegalovirus terminase complex. Proteins 78:1520-30 (2010) doi:10.1002/prot.22669
